Text mining of the figure suggests these Homo sapiens genes: KLB, FGFR4, FGF19, CYP7A1, CYP8B1, CYP27A1, CYP27B1
Text mining of the figure suggests these Mus musculus genes: Klb, Fgfr4, Cyp7a1, Cyp8b1, Cyp27a1, Cyp27b1

Caption: Regulatory pathways of bile acid synthesis. Primary bile acids (BA) are synthesised from cholesterol in hepatocytes, following either the “classical” or the “alternative” pathway. In the classical pathway, cholesterol is first modified by CYP7A1 and subsequently by CYP8B1 to produce cholic acid (CA) or, alternatively by CYP27A1 to produce chenodeoxycholic acid (CDCA). In the alternative pathway, CYP27A1 initiates cholesterol modification, followed by CYP7B1‐dependent biotransformation, resulting in formation of CDCA. Expression of CYP7A1 is the rate‐limiting enzymatic step for BA synthesis, while CYP8B1 defines the BA pool as it is critical for production of CA. Metabolisation of BAs by gut bacteria leads to the formation of the secondary BAs deoxycholic acid (DCA) and lithocholic acid (LCA). BA synthesis is mainly regulated by two mechanisms: First, intrahepatic farnesoid X receptor (FXR) activation induces the expression of small heterodimer partner (SHP), which suppresses the expression of CYP8B1 and (to a lesser extent) CYP7A1. Second, activation of FXR in the intestines induces the release of fibroblast growth factor‐19 (FGF19) into the portal venous system. FGF19 binds to the FGF receptor 4 (FGFR4) and its co‐receptor beta‐Klotho (KLB) on hepatocytes, thereby strongly suppressing CYP7A1 expression. Abbreviations: BA, bile acid; CA, cholic acid; CDCA, chenodeoxycholic acid; DCA, deoxycholic acid; FGF19, fibroblast growth factor‐19; FGFR4, fibroblast growth factor receptor 4; FXR, farnesoid X receptor; KLB, beta‐Klotho; LCA, lithocholic acid; SHP, small heterodimer partner
Paper: Review article: therapeutic aspects of bile acid signalling in the gut‐liver axis. Benedikt Simbrunner, et al. Aliment Pharmacol Ther. 2021 Nov;54(10):1243-1262. PMC9290708, F1
Pathway figure: Review article: therapeutic aspects of bile acid signalling in the gut‐liver axis
